3-deoxy-D-manno-octulosonate biosynthesis in Xanthomonas citri pv. citri (strain 306)

Class: Carbohydrate biosynthesis

Sub-pathway: 3-deoxy-D-manno-octulosonate from D-ribulose 5-phosphate
Step 2 of 3: 2-dehydro-3-deoxyphosphooctonate aldolase, gene kdsA (XAC1717), UniProt Q8PLS2, EC 2.5.1.55
  D-arabinose 5-phosphate + phosphoenolpyruvate + H2O = 3-deoxy-alpha-D-manno-2-octulosonate-8-phosphate + phosphate [RHEA:14053]
  Location: Cytoplasm
  Evidence for the pathway: by sequence model
